tetradecabromodiphenoxybenzene
Phalacrocorax auritus, Comparative Toxicogenomics Database, MeSH C582340

Tetradecabromodiphenoxybenzene analog results in increased expression of mRNA:
- ACSL5, CYP1A4, LBFABP, THRSP, UGT1A1 (PMID 26894911)

Tetradecabromodiphenoxybenzene results in decreased expression of mRNA:
- IL16 (PMID 26894911)
